MNXR181089: alcohol dehydrogenase [NAD(P)+]

Reaction: NADH + H(+) + Phellandral = (1S,2S,4S)-dihydrocarveol + NAD(+)
Mass and charge balanced.
Compounds:
- NADH (MNXM10; chebi:57945), C21H27N7O14P2, charge -2, SMILES NC(=O)C1=CN([C@@H]2O[C@H](COP(=O)([O-])OP(=O)([O-])OC[C@H]3O[C@@H](N4C=NC5=C4N=CN=C5N)[C@H](O)[C@@H]3O)[C@@H](O)[C@H]2O)C=CC1
- H(+) (MNXM1; mnx:PROTON), H, charge 1, SMILES [H+]
- Phellandral (MNXM74856; chebi:167401), C10H16O, charge 0, SMILES CC(C)C1CC=C(C=O)CC1
- (1S,2S,4S)-dihydrocarveol (MNXM4908; chebi:50235), C10H18O, charge 0, SMILES C=C(C)[C@H]1CC[C@H](C)[C@@H](O)C1
- NAD(+) (MNXM8; chebi:57540), C21H26N7O14P2, charge -1, SMILES NC(=O)C1=CC=C[N+]([C@@H]2O[C@H](COP(=O)([O-])OP(=O)([O-])OC[C@H]3O[C@@H](N4C=NC5=C4N=CN=C5N)[C@H](O)[C@@H]3O)[C@@H](O)[C@H]2O)=C1
EC numbers: 1.1.1.71 (alcohol dehydrogenase [NAD(P)(+)])

The same reaction in each source database:
- ModelSEED rxn35753 (alcohol dehydrogenase [NAD(P)+]; ALCOHOL-DEHYDROGENASE-NADP+-RXN.c.metaexp.CPD-10026_CPD-12467_NAD_NADH; alcohol dehydrogenase [NAD(P)]; alcohol:NAD(P)+ oxidoreductase; aldehyde reductase (NADPH/NADH); retinal reductase): NAD + (1S,2S,4S)-Dihydrocarveol = NADH + H+ + 4-isopropylcyclohexenecarbaldehyde
